MNXR130198: lactoylglutathione lyase

Reaction: (R)-S-Mandelyltrypanothione = Trypanothione-phenylglyoxal hemithioacetal
Not balanced or not checked.
Compounds:
- (R)-S-Mandelyltrypanothione (MNXM165349; sabiorkM:25919)
- Trypanothione-phenylglyoxal hemithioacetal (MNXM169346; sabiorkM:25920)
EC numbers: 4.4.1.5 (lactoylglutathione lyase)

The same reaction in each source database:
- SABIO-RK 10979: Trypanothione-phenylglyoxal hemithioacetal = (R)-S-Mandelyltrypanothione
